Automatic matches of the figure's words to Homo sapiens gene names (unchecked): CDK5, PINK1, HTRA2

Caption: Schematic representation of the HTRA2 protein and its activation against mitochondrial stress. (A) Locations of all reported mutations in HTRA2 in persons with essential tremor or Parkinson disease. The full-length HTRA2 protein consists of a transmembrane domain (TM; residues 105–124), a conserved catalytic trypsin-like serine protease domain (Tryp_SPc; residues 178–342), and a C-terminal PDZ domain (residues 363–445). Phosphorylation sites are at Ser142 and Ser400. (B) Oxidative stress results in the activation of p38 stress kinase pathway. In HTRA2, p38 phosphorylates serine at residue 142 in a PINK1-dependent manner; CDK5 phosphorylates serine at residue 400, increasing the proteolytic activity of HTRA2. Active HTRA2 induces stress-responsive caspases. PINK1 also recruits Parkin, an E3 ubiquitin protein ligase, from cytosol to mitochondria to induce mitophagy. Red diamonds represent phosphorylation sites at residues 142 and 400. P, phosphorylation. Adapted by permission from Macmillan Publishers Ltd: Nature Cell Biology (20), copyright (2007).
Paper: Mitochondrial serine protease HTRA2 p.G399S in a kindred with essential tremor and Parkinson disease. Hilal Unal Gulsuner, et al. Proc Natl Acad Sci U S A. 2014 Dec 23;111(51):18285-18290. PMC4280582, Fig. 4
Pathway figure: Schematic representation of the HTRA2 protein and its activation against mitochondrial stress
